Organism: Escherichia coli O157:H7

Member: Glycogen debranching enzyme, gene glgX (Z4794), UniProt Q8X6X8, EC 3.2.1.196
  Hydrolysis of (1->6)-alpha-D-glucosidic linkages to branches with degrees of polymerization of three or four glucose residues in limit dextrin.
  Function: Removes maltotriose and maltotetraose chains that are attached by 1,6-alpha-linkage to the limit dextrin main chain, generating a debranched limit dextrin.
  Evidence for the pathway: by sequence model

Pathway: glycogen degradation (glycan degradation) in Escherichia coli O157:H7.
